(+)-beta-Caryophyllene (cpd21212) in ModelSEED biochemistry

formula C15H24, charge 0, mass 204.0; SMILES C=C1CC/C=C(\C)CC[C@H]2[C@H]1CC2(C)C; InChIKey NPNUFJAVOOONJE-IOMPXFEGSA-N

Synonyms: (+)-(E)-beta-caryophyllene; (+)-caryophyllene; (1S,4E,9R)-4,11,11-trimethyl-8-methylidenebicyclo[7.2.0]undec-4-ene; trans-(1S,9R)-4,11,11-trimethyl-8-methylenebicyclo[7.2.0]undec-4-ene

KEGG C19973; MetaCyc CPD-13785; ChEBI 63190

Formed in:
- Farnesyldiphosphate => PPi + (+)-beta-Caryophyllene (rxn16727, EC 4.2.3.89)
Consumed in:
- H2O + (+)-beta-Caryophyllene <=> (+)-Caryolan-1-ol (rxn16676, EC 3.7.1.15, 4.2.1.138)